# SET and MYND domain containing 2
Class: enzyme
Family: Histone methyltransferases (HMTs)
Genes: human SMYD2; mouse Smyd2; rat Smyd2

Ligands:
1. AZ505 (inhibitor, inhibition; pIC50 6.9; human; PMID 21782458)
2. BAY-598 (inhibitor, inhibition, selective; pIC50 7.6; human)
3. LLY-507 (inhibitor, inhibition; pIC50 7.8; human)